Complex: LPAR3-S1PR1 complex
Species: Homo sapiens
Database: CORUM
Description: G protein coupled receptors (GPCRs) form homo- and hetero-dimers or -oligomers, which are functionally important. Lysophosphatidic acid (LPA) and sphingosine-1-phosphate (S1P) are bioactive lysophopholipids involved in diverse biological processes. The study examined homo- and hetero-dimerization among three major LPA receptors (LPA(1-3)), three major S1P receptors (S1P(1-3)), as well as OGR1 and GPR4. LPA receptors form homo- and hetero-dimers within the LPA receptor subgroup and hetero-dimers with other receptors (S1P(1-3) and GPR4) (PMID: 17023202).
Functions: sphingosine-1-phosphate receptor signaling pathway; G protein-coupled receptor signaling pathway; lysophosphatidic acid receptor activity
Cell line: HEK293 cells
Purification: beta galactosidase complementation
Reference: PMID 17023202

Subunits (2):
- LPAR3 (lysophosphatidic acid receptor 3): Lysophosphatidic acid receptor 3
- S1PR1 (sphingosine-1-phosphate receptor 1): Sphingosine 1-phosphate receptor 1
